PI3K-AKT signaling pathway adapted from KEGG (ID: hsa04151) (A) the predicted targets and genes were signed in red; (B) the known targets and genes were signed in red
Systematic Pharmacological Methodology to Explore the Pharmacological Mechanism of Siwu Decoction for Osteoporosis. Tingting Bao, et al. Med Sci Monit. 2019;25:8152-8171. PMC6844540, F12

Candidate Homo sapiens genes, from OCR of the figure and alias matching: MTOR, EBP, TSC2, BCR, CD19, CLU, PTEN, RBL2, BAD, PI3, EIF4E, RHEB, EIF4B, RAF1, SYK, ME1, MYB, MDM2
